# SCAP/SREBF

Organism: Homo sapiens

## Reactions it takes part in
INSIG/SCAP/SREBF => SCAP/SREBF + Insulin-induced gene 1 protein
SCAP/SREBF => Sterol regulatory element-binding protein 1 + Sterol regulatory element-binding protein cleavage-activating protein; catalysed by Membrane-bound transcription factor site-1 protease, Membrane-bound transcription factor site-2 protease

## Subunits
Sterol regulatory element-binding protein 1 (SREBF1, UniProt P36956). Transcriptional activator required for lipid homeostasis. Regulates transcription of the LDL receptor gene as well as the fatty acid and to a lesser degree the cholesterol synthesis pathway (By similarity). Binds to the sterol regulatory element 1 (SRE-1) (5'-ATCACCCCAC-3'). Has dual sequence specificity binding to both an E-box motif (5'-ATCACGTGA-3') and to SRE-1 (5'-ATCACCCCAC-3').
Sterol regulatory element-binding protein cleavage-activating protein (SCAP, UniProt Q12770). Escort protein required for cholesterol as well as lipid homeostasis. Regulates export of the SCAP/SREBF complex from the ER upon low cholesterol. Formation of a ternary complex with INSIG at high sterol concentrations leads to masking of an ER-export signal in SCAP and retention of the complex in the ER. Low sterol concentrations trigger release of INSIG, a conformational change in the SSC domain of SCAP, unmasking of the ER export signal, recruitment into COPII-coated vesicles, transport to the Golgi complex, proteolytic cleavage of SREBF in the Golgi, release of the transcription factor fragment of SREBF from the membrane, its import into the nucleus and up-regulation of LDLR, INSIG1 and the mevalonate pathway